Reaction: CMP (MNXM1103302) + Ganglioside GM3 (homo sapiens) (MNXM8636) = CMP-N-acetyl-beta-neuraminate (MNXM1103953) + beta-D-galactosyl-N-(tetracosanoyl)sphingosine (MNXM1105733)
Not balanced or not checked.
Compounds:
- CMP (MNXM1103302; chebi:60377), C9H12N3O8P, charge -2, SMILES NC1=NC(=O)N([C@@H]2O[C@H](COP(=O)([O-])[O-])[C@@H](O)[C@H]2O)C=C1
- Ganglioside GM3 (homo sapiens) (MNXM8636; biggM:gm3_hs), C42H72N2O21*, charge -1, SMILES [*]C(=O)N[C@@H](CO[C@@H]1O[C@H](CO)[C@@H](O[C@@H]2O[C@H](CO)[C@H](O)[C@H](O[C@]3(C(=O)[O-])C[C@H](O)[C@@H](NC(C)=O)C([C@H](O)[C@H](O)CO)O3)[C@H]2O)[C@H](O)[C@H]1O)[C@H](O)/C=C/CCCCCCCCCCCCC
- CMP-N-acetyl-beta-neuraminate (MNXM1103953; chebi:57812), C20H29N4O16P, charge -2, SMILES CC(=O)N[C@H]1[C@H]([C@H](O)[C@H](O)CO)O[C@](OP(=O)([O-])OC[C@H]2O[C@@H](N3C=CC(N)=NC3=O)[C@H](O)[C@@H]2O)(C(=O)[O-])C[C@@H]1O
- beta-D-galactosyl-N-(tetracosanoyl)sphingosine (MNXM1105733; chebi:75186), C48H93NO8, charge 0, SMILES CCCCCCCCCCCCC/C=C/[C@@H](O)[C@H](CO[C@@H]1O[C@H](CO)[C@H](O)[C@H](O)[C@H]1O)NC(=O)CCCCCCCCCCCCCCCCCCCCCCC

The same reaction in each source database:
- BiGG: CMP C9H12N3O8P + H+ + Ganglioside GM3 (homo sapiens) = CMP-N-acetylneuraminate + Galactosyl glucosyl ceramide
- BiGG: H+ + CMP C9H12N3O8P + Ganglioside GM3 (homo sapiens) = CMP-N-acetylneuraminate + Galactosyl glucosyl ceramide

Names: Lactosylceramide Alpha-2, 3-Sialyltransferase; Lactosylceramide alpha-2,3-sialyltransferase, Golgi apparatus

Source identifiers: BiGG HMR_0824, BiGG SIAT9g
MetaNetX MNXR104391
